Pathway: peptidoglycan biosynthesis
Organism: Streptococcus suis (strain 05ZYH33)

Class: Cell wall biogenesis

Member: Phospho-N-acetylmuramoyl-pentapeptide-transferase, gene mraY (SSU05_1741), UniProt A4VX68, EC 2.7.8.13
  UDP-N-acetyl-alpha-D-muramoyl-L-alanyl-gamma-D-glutamyl-L-lysyl-D-alanyl-D-alanine + di-trans,octa-cis-undecaprenyl phosphate = Mur2Ac(oyl-L-Ala-gamma-D-Glu-L-Lys-D-Ala-D-Ala)-di-trans,octa-cis-undecaprenyl diphosphate + UMP [RHEA:21920]
  Cofactors: Mg(2+)
  Location: Cell membrane; Multi-pass membrane protein
  Function: Catalyzes the initial step of the lipid cycle reactions in the biosynthesis of the cell wall peptidoglycan: transfers peptidoglycan precursor phospho-MurNAc-pentapeptide from UDP-MurNAc-pentapeptide onto the lipid carrier undecaprenyl phosphate, yielding undecaprenyl-pyrophosphoryl-MurNAc-pentapeptide, known as lipid I.
  Evidence for the pathway: by sequence model
Member: UDP-N-acetylenolpyruvoylglucosamine reductase, gene murB (SSU05_0804), UniProt A4VUI1, EC 1.3.1.98
  UDP-N-acetyl-alpha-D-muramate + NADP(+) = UDP-N-acetyl-3-O-(1-carboxyvinyl)-alpha-D-glucosamine + NADPH + H(+) [RHEA:12248]
  Cofactors: FAD
  Location: Cytoplasm
  Function: Cell wall formation.
  Evidence for the pathway: by sequence model
Member: UDP-N-acetylmuramate--L-alanine ligase, gene murC (SSU05_1720), UniProt A4VX47, EC 6.3.2.8
  UDP-N-acetyl-alpha-D-muramate + L-alanine + ATP = UDP-N-acetyl-alpha-D-muramoyl-L-alanine + ADP + phosphate + H(+) [RHEA:23372]
  Location: Cytoplasm
  Function: Cell wall formation.
  Evidence for the pathway: by sequence model
Member: UDP-N-acetylmuramoylalanine--D-glutamate ligase, gene murD (SSU05_0476), UniProt A4VTK3, EC 6.3.2.9
  UDP-N-acetyl-alpha-D-muramoyl-L-alanine + D-glutamate + ATP = UDP-N-acetyl-alpha-D-muramoyl-L-alanyl-D-glutamate + ADP + phosphate + H(+) [RHEA:16429]
  Location: Cytoplasm
  Function: Cell wall formation. Catalyzes the addition of glutamate to the nucleotide precursor UDP-N-acetylmuramoyl-L-alanine (UMA).
  Evidence for the pathway: by sequence model
Member: UDP-N-acetylmuramoyl-L-alanyl-D-glutamate--L-lysine ligase, gene murE (SSU05_0651), UniProt A4VU28, EC 6.3.2.7
  UDP-N-acetyl-alpha-D-muramoyl-L-alanyl-D-glutamate + L-lysine + ATP = UDP-N-acetyl-alpha-D-muramoyl-L-alanyl-gamma-D-glutamyl-L-lysine + ADP + phosphate + H(+) [RHEA:17969]
  Location: Cytoplasm
  Function: Catalyzes the addition of L-lysine to the nucleotide precursor UDP-N-acetylmuramoyl-L-alanyl-D-glutamate (UMAG) in the biosynthesis of bacterial cell-wall peptidoglycan.
  Evidence for the pathway: by sequence model
Member: UDP-N-acetylglucosamine--N-acetylmuramyl-(pentapeptide) pyrophosphoryl-undecaprenol N-acetylglucosamine transferase, gene murG (SSU05_0477), UniProt A4VTK4, EC 2.4.1.227
  Mur2Ac(oyl-L-Ala-gamma-D-Glu-L-Lys-D-Ala-D-Ala)-di-trans,octa-cis-undecaprenyl diphosphate + UDP-N-acetyl-alpha-D-glucosamine = beta-D-GlcNAc-(1->4)-Mur2Ac(oyl-L-Ala-gamma-D-Glu-L-Lys-D-Ala-D-Ala)-di-trans,octa-cis-undecaprenyl diphosphate + UDP + H(+) [RHEA:23192]
  Location: Cell membrane; Peripheral membrane protein; Cytoplasmic side
  Evidence for the pathway: by sequence model
Member: Glutamate racemase, gene murI (SSU05_1706), UniProt A4VX33, EC 5.1.1.3
  L-glutamate = D-glutamate [RHEA:12813]
  Evidence for the pathway: by sequence model
